Ligand: compound 21 [PMID: 36459756]
Type: synthetic organic

Targets:
1. BLM RecQ like helicase [BLM] (inhibitor, inhibition; pIC50 5.6; human; PMID 36459756)
2. BLM RecQ like helicase [BLM] (inhibitor, inhibition; pIC50 6.1; human; PMID 36459756)